Pathway figure: Insulinlike Growth Factor-I–Mediated Migration and Invasion of Human Colon Carcinoma Cells Requires Activation of c-Met and Urokinase Plasminogen Activator Receptor
Paper: Insulinlike Growth Factor-I–Mediated Migration and Invasion of Human Colon Carcinoma Cells Requires Activation of c-Met and Urokinase Plasminogen Activator Receptor. Todd W. Bauer, et al. Ann Surg. 2005 May;241(5):748-758. PMC1357129, F10
Candidate Homo sapiens genes, from OCR of the figure and alias matching: HGF, IL6, SOS1, IGF1, MET, IGF1R, PLAU, PRAP1, PLAUR

Caption: FIGURE 10. Proposed pathway of IGF-IR, c-Met, and uPAR signaling in CRC cell migration and invasion. c-Met appears to be required for IGF-I- and HGF-mediated migration and invasion, and uPAR appears to be downstream of both IGF-IR and c-Met.
